Glycan: (Gal)2 (GalNAc)1 (Glc)1 (GlcNAc)1 (LFuc)1 (Cer)1
KEGG glycan G05712

## Properties
  Mass: 1039 (Cer)
  Composition: (Gal)2 (GalNAc)1 (Glc)1 (GlcNAc)1 (LFuc)1 (Cer)1

## Cross-references
  CCSD
  GlyTouCan: G86700TF
  JCGGDB: JCGG-STR020902
